Subunit: GCA
Organism: Homo sapiens

Complexes listed under this subunit:
1. GCA x2 [PDB; PDB:1f4o, PDB:1f4q, PDB:1k94]